Pathway figure: Development and characterization of the novel human osteosarcoma cell line COS-33 with sustained activation of the mTOR pathway
Paper: Development and characterization of the novel human osteosarcoma cell line COS-33 with sustained activation of the mTOR pathway. Ashley VanCleave, et al. Oncotarget. 2020 Jul 7;11(27):2597-2610. PMC7343631, F1
Possible Homo sapiens genes, matched automatically to the figure's text: MPEG1, PODXL, CD40, ARHGEF7, ASCC1, H3P40

Caption: This figure includes an explanation of our previously described work establishing the patient-derived xenograft (PDX) mouse model []. The cartoon on the top left side, with the black arrow lines, shows that immunodeficient mice were subcutaneously implanted with the primary osteosarcomas obtained from a seven-year-old girl after definitive surgery, but prior to chemotherapy. Successful grafted human tumors propagated in mice in passage 1 (P1*), passage 2 (P2*), passage 3 (P3*), and later passages (black line). A PDX tumor called OS-33 was chosen to be an in vivo mouse tumor model in the Pediatric Preclinical Testing Consortium and has been used to test numerous anticancer agents, including rapamycin []. In this study, we established a novel cell line, COS-33, from a P3* tumor of OS-33. The cartoon on the bottom right side with red arrow lines shows that the primary cells have been propagated in in vitro cell culture more than 50 passages so far. The COS-33 line can be used as a cellular model to study OS cell biology and to screen for cancer drugs.
